Slc39a1 (MGI:MGI:1353474)
Organism: Mus musculus
Type: Gene Ontology causal activity model

Annotated activities:
- Slc39a1 acts causally upstream of or within zinc ion transport [direct assay: PMID 14525987]
- Slc39a1 acts causally upstream of or within in utero embryonic development [genetic interaction: PMID 16652366]
- Slc39a1 acts causally upstream of or within embryonic cranial skeleton morphogenesis [genetic interaction: PMID 16652366]
- Slc39a1 acts causally upstream of or within limb development [genetic interaction: PMID 16652366]
- Slc39a1 has zinc ion transmembrane transporter activity [direct assay: PMID 14525987]